MNXR164904: phospholipase A2

Reaction: N-(5Z,8Z,11Z,14Z-eicosatetraenoyl)-sn-glycero-3-phosphoethanolamine (MNXM146179) + a fatty acid (MNXM739618) = an N-arachidonoyl-2-lysophosphatidylethanolamine (MNXM743955) + H2O (WATER)
Not balanced or not checked.
Compounds:
- N-(5Z,8Z,11Z,14Z-eicosatetraenoyl)-sn-glycero-3-phosphoethanolamine (MNXM146179; chebi:85230), C25H43NO7P, charge -1, SMILES CCCCC/C=C\C/C=C\C/C=C\C/C=C\CCCC(=O)NCCOP(=O)([O-])OC[C@H](O)CO
- a fatty acid (MNXM739618; metacycM:Fatty-Acids), CO2*, charge -1, SMILES [*]C(=O)[O-]
- an N-arachidonoyl-2-lysophosphatidylethanolamine (MNXM743955; metacycM:N-arachidonoyl-2-lyso-PE), C26H42NO8P*, charge -1, SMILES [*]C(=O)OC[C@@H](O)COP(=O)([O-])OCCNC(=O)CCC/C=C\C/C=C\C/C=C\C/C=C\CCCCC
- H2O (WATER; mnx:WATER), H2O, charge 0, SMILES [H]O[H]
EC numbers: 3.1.1.4 (phospholipase A2)

The same reaction in each source database:
- MetaCyc RXN-20555: an N-arachidonoyl-2-lysophosphatidylethanolamine + H2O => sn-glycero-3-phospho-N-(arachidonoyl)ethanolamine + a fatty acid + H+
